MNXR170690: reaction in the MetaNetX namespace

Reaction: UDP + H(+) + an anthocyanin 5-O-beta-D-glucoside = UDP-alpha-D-glucose + a 5-hydroxy anthocyanidin
Mass and charge balanced.

The same reaction in each source database:
- Rhea 56320: a 5-hydroxy anthocyanidin + UDP-alpha-D-glucose = an anthocyanin 5-O-beta-D-glucoside + UDP + H(+)
